Organism: Janthinobacterium sp. (strain Marseille) (Minibacterium massiliensis)

Member: Acyl carrier protein, gene acpP (mma_1359), UniProt A6SXQ2
  Location: Cytoplasm
  Function: Carrier of the growing fatty acid chain in fatty acid biosynthesis.
  Evidence for the pathway: by sequence model
Member: Beta-ketoacyl-[acyl-carrier-protein] synthase III, gene fabH (mma_1356), UniProt A6SXP9, EC 2.3.1.180
  malonyl-[ACP] + acetyl-CoA + H(+) = 3-oxobutanoyl-[ACP] + CO2 + CoA [RHEA:12080]
  Location: Cytoplasm
  Function: Catalyzes the condensation reaction of fatty acid synthesis by the addition to an acyl acceptor of two carbons from malonyl-ACP. Catalyzes the first condensation reaction which initiates fatty acid synthesis and may therefore play a role in governing the total rate of fatty acid production. Possesses both acetoacetyl-ACP synthase and acetyl transacylase activities. Its substrate specificity determines the biosynthesis of branched-chain and/or straight-chain of fatty acids.
  Evidence for the pathway: by sequence model

Pathway: fatty acid biosynthesis (lipid metabolism) in Janthinobacterium sp. (strain Marseille) (Minibacterium massiliensis).
